Organism: Mus musculus

Ligands in cell-cell communication lists:
- Copa (Coatomer subunit alpha): listed by Ding 2016

Receptor: Slc25a11
Protein name: Mitochondrial 2-oxoglutarate/malate carrier protein